Organism: Citrifermentans bemidjiense (strain ATCC BAA-1014 / DSM 16622 / JCM 12645 / Bem) (Geobacter bemidjiensis)

Sub-pathway: CMP-3-deoxy-D-manno-octulosonate from 3-deoxy-D-manno-octulosonate and CTP
Step 1 of 1: 3-deoxy-manno-octulosonate cytidylyltransferase, gene kdsB (Gbem_1599), UniProt B5E8N2, EC 2.7.7.38
  3-deoxy-alpha-D-manno-oct-2-ulosonate + CTP = CMP-3-deoxy-beta-D-manno-octulosonate + diphosphate [RHEA:23448]
  Location: Cytoplasm
  Function: Activates KDO (a required 8-carbon sugar) for incorporation into bacterial lipopolysaccharide in Gram-negative bacteria.
  Evidence for the pathway: by sequence model

Pathway: CMP-3-deoxy-D-manno-octulosonate biosynthesis (nucleotide-sugar biosynthesis) in Citrifermentans bemidjiense (strain ATCC BAA-1014 / DSM 16622 / JCM 12645 / Bem) (Geobacter bemidjiensis).
